# rho1

Organism: Schizosaccharomyces pombe
Source: Gene Ontology annotations (PomBase)

Activated targets (1):
- pck2 (SPBC12D12.04c), protein kinase C Pck2: target of protein serine/threonine kinase activator activity, experiment, during or as part of positive regulation of cell integrity MAPK cascade, PMID 24498240

Regulator gene: SPAC1F7.04, Rho family GTPase Rho1
